MNXR170261: reaction in the MetaNetX namespace

Reaction: CDP-choline (MNXM1103046) + 1-hexadecanoyl-2-(4Z,7Z,10Z,13Z,16Z,19Z-docosahexaenoyl)-sn-glycerol (MNXM49402) = CMP (MNXM1103302) + H(+) (MNXM1) + 1-hexadecanoyl-2-(4Z,7Z,10Z,13Z,16Z,19Z-docosahexaenoyl)-sn-glycero-3-phosphocholine (MNXM69346)
Mass and charge balanced.
Compounds:
- CDP-choline (MNXM1103046; chebi:58779), C14H25N4O11P2, charge -1, SMILES C[N+](C)(C)CCOP(=O)([O-])OP(=O)([O-])OC[C@H]1O[C@@H](N2C=CC(N)=NC2=O)[C@H](O)[C@@H]1O
- 1-hexadecanoyl-2-(4Z,7Z,10Z,13Z,16Z,19Z-docosahexaenoyl)-sn-glycerol (MNXM49402; chebi:82949), C41H68O5, charge 0, SMILES CC/C=C\C/C=C\C/C=C\C/C=C\C/C=C\C/C=C\CCC(=O)O[C@@H](CO)COC(=O)CCCCCCCCCCCCCCC
- CMP (MNXM1103302; chebi:60377), C9H12N3O8P, charge -2, SMILES NC1=NC(=O)N([C@@H]2O[C@H](COP(=O)([O-])[O-])[C@@H](O)[C@H]2O)C=C1
- H(+) (MNXM1; mnx:PROTON), H, charge 1, SMILES [H+]
- 1-hexadecanoyl-2-(4Z,7Z,10Z,13Z,16Z,19Z-docosahexaenoyl)-sn-glycero-3-phosphocholine (MNXM69346; chebi:74963), C46H80NO8P, charge 0, SMILES CC/C=C\C/C=C\C/C=C\C/C=C\C/C=C\C/C=C\CCC(=O)O[C@H](COC(=O)CCCCCCCCCCCCCCC)COP(=O)([O-])OCC[N+](C)(C)C

The same reaction in each source database:
- Rhea 54332: 1-hexadecanoyl-2-(4Z,7Z,10Z,13Z,16Z,19Z-docosahexaenoyl)-sn-glycerol + CDP-choline = 1-hexadecanoyl-2-(4Z,7Z,10Z,13Z,16Z,19Z-docosahexaenoyl)-sn-glycero-3-phosphocholine + CMP + H(+)
